OR7E13P (Homo sapiens): relations recorded in Comparative Toxicogenomics Database
This database curates links between chemicals and genes. Its gene-to-gene pairs are inferred by rule, often only because both genes are linked to the same chemical, so the cited papers may not show a direct effect.

OR7E13P has its expression controlled by INS [PMID 28628672].
OR7E13P is affected by 17beta-estradiol [PMID 22574217]; 3-isobutyl-1-methyl-7H-xanthine [PMID 28628672]; 4,4'-sulfonyldiphenol [PMID 28628672]; all-trans-retinoic acid [PMID 23724009]; bisphenol A [PMID 28628672]; bisphenol F [PMID 28628672]; dexamethasone [PMID 28628672]; indometacin [PMID 28628672].